Organism: Homo sapiens

Regulation collected from pathway and interaction resources:
AR (Androgen receptor) regulates transcription of [this gene product] [HTRIdb; PMID 20610535]

Intercellular roles and location: intracellular

Target: CHCHD6
Identifier: Q9BRQ6
Protein name: MICOS complex subunit MIC25